MNXR163642: galactofuranosylgalactofuranosylrhamnosyl-N-acetylglucosaminyl-diphospho-decaprenol beta-1,5/1,6-galactofuranosyltransferase

Reaction: Glycolipid 4 (MNXM1096725) + UDP-alpha-D-galactofuranose (MNXM1096729) = Glycolipid 5 (MNXM1096726) + UDP (MNXM1102130)
Not balanced or not checked.
Compounds:
- Glycolipid 4 (MNXM1096725; keggG:G13121)
- UDP-alpha-D-galactofuranose (MNXM1096729; keggG:G13125)
- Glycolipid 5 (MNXM1096726; keggG:G13122)
- UDP (MNXM1102130; keggG:G10619)
EC numbers: 2.4.1.288 (galactofuranosylgalactofuranosylrhamnosyl-N-acetylglucosaminyl-diphospho-decaprenol beta-1,5/1,6-galactofuranosyltransferase)

The same reaction in each source database:
- KEGG R12080: UDP-alpha-D-galactofuranose + Glycolipid 4 <=> UDP + Glycolipid 5
